Ortholog: cysteinyl leukotriene receptor 1
KEGG ortholog K04322
Symbol: CYSLTR1

[Pathways]
- Calcium signaling pathway (map04020)
- Neuroactive ligand-receptor interaction (map04080)

[Functional classification]
- KEGG Orthology (KO) > Brite Hierarchies > Protein families: signaling and cellular processes > G protein-coupled receptors
- G protein-coupled receptors > Rhodopsin family > Lipid > Cysteinyl leukotriene

[Genes in model organisms]
- Homo sapiens (human): CYSLTR1
- Mus musculus (house mouse): Cysltr1
- Rattus norvegicus (rat): Cysltr1
- Danio rerio (zebrafish): cysltr3, cysltr1

[Cross-references]
- GO: 0001631
- TC: 9.A.14.13.2

[References]
- Sarau HM et al. Identification, molecular cloning, expression, and characterization of a cysteinyl leukotriene receptor. Mol Pharmacol 56:657-63 (1999) doi:10.1124/mol.56.3.657
